Reaction catalysed:
- K(+)(out) + ATP + H2O + H(+)(in) = K(+)(in) + ADP + phosphate + 2 H(+)(out)
Rhea reactions: K(+)(out) + ATP + H2O + H(+)(in) = K(+)(in) + ADP + phosphate + 2 H(+)(out) (RHEA:22044)

Swiss-Prot proteins (13 in 9 organisms):
- Canis lupus familiaris (Dog) (Canis familiaris): ATP4A (P50996)
- Cavia porcellus (Guinea pig): ATP12A (Q64392)
- Homo sapiens (Human): ATP12A (P54707), ATP4A (P20648)
- Mus musculus (Mouse): Atp12a (Q9Z1W8), Atp4a (Q64436)
- Oryctolagus cuniculus (Rabbit): ATP12A (Q9TV52), ATP4A (P27112)
- Rattus norvegicus (Rat): Atp12a (P54708), Atp4a (P09626)
- Rhinella marina (Cane toad) (Bufo marinus): ATP12A (Q92036)
- Sus scrofa (Pig): ATP4A (P19156)
- Xenopus laevis (African clawed frog): atp4a (Q92126)

This is EC 7.2.2.19, H(+)/K(+)-exchanging ATPase.
Other names: gastric H(+)/K(+) ATPase; H(+)/K(+)-ATPase; potassium-transporting ATPase; proton pump
Class: Translocases (EC 7.-.-.-) > Catalysing the translocation of inorganic cations (EC 7.2.-.-) > Linked to the hydrolysis of a nucleoside triphosphate (EC 7.2.2.-)
Comments:
- A P-type ATPase that undergoes covalent phosphorylation during the transport cycle.
- A gastric mucosal enzyme that catalyzes the efflux of one H(+) and the influx of one K(+) per ATP hydrolyzed.
- Formerly EC 3.6.1.36 and EC 3.6.3.10.
